TGFB signaling pathway
Role and clinical significance of TGF-β1 and TGF-βR1 in malignant tumors (Review). Junmin Wang, et al. Int J Mol Med. 2021 Apr;47(4):55. PMC7895515, F1

TGF-β signaling pathway. In the Smad signaling pathway, the latent TGF-β is activated by integrins and becomes active TGF-β. TGF-β promotes TGF-βR2 to phosphorylate the domains of glycine and serine in TGF-βR1, activating the kinase activity of TGF-βR1, which then phosphorylates Smad2 and Smad3, binding them to Smad4 and resulting in the synthesis of Smad compounds, nuclear transport and Smad-DNA binding. Next, Smad mediates the transcription of target genes. The TGF-β signaling pathway can also act through non-Smad signaling pathways, which include the RhoA-Rock1, RAS-PI3K, ShcA, MAPK-ERK1/2 and MAPK-JNK signaling pathways. TGF-β1, transforming growth factor-β1; TGF-βR1/2, TGF-β receptor 1/2; RhoA, member A of Ras homolog gene family; ROCK, rho-associated kinase; ShcA, Src homology 2/α-collagen.

Automatic matches of the figure's words to Homo sapiens gene names (unchecked): TGFBR1, TGFBR2, RHOA, SMAD4, SMAD2, SMAD3
Automatic matches of the figure's words to Mus musculus gene names (unchecked): Tgfbr1, Tgfbr2, Rhoa, Apk, ras, Smad4, Smad2, Smad3
